Levobunolol
Homo sapiens, Comparative Toxicogenomics Database, MeSH D002040

Levobunolol affects the expression of mRNA:
- HLA-DMB (PMID 25811541)

Effects on cell and tissue processes:
- Levobunolol results in decreased regulation of blood pressure, in Cardiovascular System (PMID 19920615)
- Levobunolol results in decreased regulation of heart rate, in Heart (PMID 19920615)
